MNXR130913: chymase

Reaction: angiotensin I (MNXM10710) + H2O (WATER) = His-Val (MNXM1371081) + angiotensin II (MNXM3036)
Not balanced or not checked.
Compounds:
- angiotensin I (MNXM10710; chebi:147350), C62H89N17O14, charge 0, SMILES CC[C@H](C)[C@H](NC(=O)[C@H](CC1=CC=C(O)C=C1)NC(=O)[C@@H](NC(=O)[C@H](CCCNC(N)=[NH2+])NC(=O)[C@@H]([NH3+])CC(=O)[O-])C(C)C)C(=O)N[C@@H](CC1=CN=CN1)C(=O)N1CCC[C@H]1C(=O)N[C@@H](CC1=CC=CC=C1)C(=O)N[C@@H](CC1=CNC=N1)C(=O)N[C@@H](CC(C)C)C(=O)[O-]
- H2O (WATER; mnx:WATER), H2O, charge 0, SMILES [H]O[H]
- His-Val (MNXM1371081; sabiorkM:27184), C11H18N4O3, charge 0, SMILES CC(C)C(N=C(O)C(N)CC1=CN=CN1)C(=O)O
- angiotensin II (MNXM3036; chebi:58506), C50H71N13O12, charge 0, SMILES CC[C@H](C)[C@H](NC(=O)[C@H](CC1=CC=C(O)C=C1)NC(=O)[C@@H](NC(=O)[C@H](CCCNC(N)=[NH2+])NC(=O)[C@@H]([NH3+])CC(=O)[O-])C(C)C)C(=O)N[C@@H](CC1=CN=CN1)C(=O)N1CCC[C@H]1C(=O)N[C@@H](CC1=CC=CC=C1)C(=O)[O-]
EC numbers: 3.4.21.39 (chymase)

The same reaction in each source database:
- SABIO-RK 11918: H2O + Angiotensin I = Angiotensin II + His-Val
